hyperpolarisation, neuron leads to Anti-depressant Activity
Key event relationship 1572, AOP-Wiki
Upstream event: hyperpolarisation, neuron
Downstream event: Anti-depressant Activity

Part of:
- Serotonin 1A Receptor Agonism leading to Anti-depressant Activity via K Channel Opening (AOP 235)